TSH lowering effects of metformin: a possible mechanism of action
TSH lowering effects of metformin: a possible mechanism of action. R. Cannarella, et al. J Endocrinol Invest. 2021;44(7):1547-1550. PMC8195970, F1

Proposed signaling pathway linking the Insulin receptor substrate 1 to thyroid stimulating hormone. Panel A. Thyroid stimulating hormone (TSH) by triggering its receptor (TSHR) increases intracellular cyclic adenosine monophosphate (cAMP) levels that, in turn, activates protein kinase A (PKA). Activated PKA phosphorylates the protein phosphatase 1β (PP1β), which modify the phosphorylation of specific domains of insulin receptor substrate 1 (IRS1), thus activating the phosphatidylinositol-3 kinase (PI3K)/protein kinase B (AKT) pathway. Panel B In patients with insulin-resistance, the abnormal pattern of IRS1 phosphorylation hinders the signaling pathway, partially interfering with the activation of the PI3K/AKT cascade

Possible Mus musculus genes, matched automatically to the figure's text: Tshr, ras, Igf2
